Zeatin biosynthesis in Kluyveromyces marxianus
Subsystem of Kluyveromyces_marxianus-GEM, a genome-scale metabolic model of Kluyveromyces marxianus. It holds 2 reactions and 1 gene.

- diphosphate + tRNA containing 6-isopentenyladenosine <=> prenyl diphosphate + tRNA in the cytoplasm. delta2-isopentenyl-diphosphate:tRNA isopentenyltransferase (EC 2.5.1.75), encoded by miaA.
- diphosphate + tRNA containing 6-isopentenyladenosine <=> prenyl diphosphate + tRNA in the mitochondrion. delta2-isopentenyl-diphosphate:tRNA isopentenyltransferase (EC 2.5.1.75), encoded by miaA.